Caption: Potential roles of iron in the development of colorectal cancer. Luminal iron may cause DNA damage through the generation of reactive oxygen species (ROS) via the Fenton reaction. Haem may also stimulate the production of N-nitroso compounds (NOC) in the colon which are mutagenic. (I) In the initiation phase of tumorigenesis, DNA damage leads to mutations in key genes regulating cell proliferation and survival such as APC or β-catenin of the Wnt pathway; (II) In the promotion phase, the increase in cell proliferation and survival due to the deleterious effects of NOC and ROS leads to further genetic instability and an accumulation of more mutations. Iron is an important nutrient required for proliferation during this phase. Iron also increases intestinal inflammation and the pro-inflammatory cytokines, TNFα and IL-6 released from inflammatory cells increase cell survival through inhibition of apoptosis via the activation of NFκB; (III) In the progression phase, tumour cells gain independence from survival signals and progress towards a malignant phenotype. Iron has been shown to activate NFκB increasing inducible nitric oxide synthase (iNOS) and cyclo-oxygenase (COX)-2 expression in macrophages. Activated macrophages produce more ROS, increase infiltration through degradation of the extracellular matrix (ECM) and promote angiogenesis by release of nitric oxide (NO), prostaglandin E2 (PGE2), IL-1, -6 and -8 as well as TNFα, ultimately leading to tissue invasion and metastasis.
Paper: Iron: An emerging factor in colorectal carcinogenesis. Anita CG Chua, et al. World J Gastroenterol. 2010 Feb 14;16(6):663-672. PMC2817053, Figure 1
Pathway figure: Roles of iron in the development of colorectal cancer
